Caption: The biosynthetic pathway of glucoraphanin in Brassica vegetables.
Paper: Molecular Cloning, Expression Pattern and Genotypic Effects on Glucoraphanin Biosynthetic Related Genes in Chinese Kale (Brassica oleracea var. alboglabra Bailey). Ling Yin, et al. Molecules. 2015 Nov;20(11):20254-20267. PMC6332273, F1
Pathway figure: The biosynthetic pathway of glucoraphanin in Brassica vegetables
